SynGO synapse annotation of Vamp1
Organism: Mus musculus
Type: Gene Ontology causal activity model
Rationale: In this paper, the function of syb1 is investigated in the NMJ in Syb1 lew/lew mutant mice. Authors first checked if Syb1 is involved in synaptic formation. However, they did not find any evidence for this hypothesis. In the second step, they used electrophysiology to investigate if Syb1 is involved in spontaneous or Ca2+-triggered exocytosis. They found that both spontaneous (Fig. 3) and evoked neurotransmission (Fig. 4) was reduced compared to WT mice. Then they measure the size of the readily releasable pool in Syb1 lew/lew mutant. They did not find any change compared to control. Therefore, they reject the hypothesis that Syb1 is involved in the priming of synaptic vesicles (Fig. 7). They found that reduction of neurotransmitter release is due to reduction Ca2+ sensitivity and cooperativity of neuromuscular synaptic transmission in Syb1lew/lew mice (Fig. 8). and elevation of external Ca2+ restores some of the phenotypes such as short-term plasticity (Fig. 9).. Experimental description: Analyses were carried out on homozygous mutants (Syb1lew/lew) and their littermate controls, which included both wild-type (WT) and heterozygous mice.

Annotated activities:
1. activity of Vamp1 [electrophysiology assay, immunodetection assay, knockout: PMID 21282288]
   part of: regulation of synaptic vesicle fusion to presynaptic active zone membrane (occurs in neuromuscular junction) [PMID 21282288]

Gene products: Vamp1